# Cleavage of GlcNAc linked beta-1,4 to MurNAc tripeptides: reactions of human microbiome metabolites

Source: MiMeDB, the Microbial Metabolites Database

## Reactions (main precursor => main product)
Chitobiose => N-Acetyl-D-glucosamine; enzyme: Beta-hexosaminidase; found in 1 microbe, among them Escherichia coli; source PathBank
N-Acetyl-D-glucosamine(anhydrous)N-Acetylmuramic acid => N-Acetyl-D-glucosamine; enzyme: Beta-hexosaminidase; found in 1 microbe, among them Escherichia coli; source PathBank